Pathway: alpha-ribazole biosynthesis
Organism: Geobacter metallireducens (strain ATCC 53774 / DSM 7210 / GS-15)

Class: Nucleoside biosynthesis

Sub-pathway: alpha-ribazole from 5,6-dimethylbenzimidazole
Step 1 of 2: Nicotinate-nucleotide--dimethylbenzimidazole phosphoribosyltransferase, gene cobT (Gmet_0467), UniProt Q39YG4, EC 2.4.2.21
  5,6-dimethylbenzimidazole + nicotinate beta-D-ribonucleotide = alpha-ribazole 5'-phosphate + nicotinate + H(+) [RHEA:11196]
  Function: Catalyzes the synthesis of alpha-ribazole-5'-phosphate from nicotinate mononucleotide (NAMN) and 5,6-dimethylbenzimidazole (DMB).
  Evidence for the pathway: by sequence model
